RBP2, retinol binding protein 2, cellular (Homo sapiens)
========================================================

Lipid-related gene in the LIPID MAPS Proteome Database (LMP002620). Gene ID 5948. UniProt P50120.

Synonyms: CRABP-II; CRBP2; CRBPII; RBPC2
Map Location: 3q23
Summary: RBP2 is an abundant protein present in the small intestinal epithelium. It is thought to participate in the uptake and/or intracellular metabolism of vitamin A. Vitamin A is a fat-soluble vitamin necessary for growth, reproduction, differentiation of epithelial tissues, and vision. RBP2 may also modulate the supply of retinoic acid to the nuclei of endometrial cells during the menstrual cycle. [provided by RefSeq, Jul 2008]
Function: Intracellular transport of retinol.
Similarity: Belongs to the calycin superfamily. Fatty-acid binding protein (FABP) family.
Subcellular Location: Cytoplasm.
Tissue Specificity: Higher expression in adult small intestine and to a much lesser extent in fetal kidney.
KEGG pathways: Vitamin digestion and absorption
Reactome pathways: Retinoid metabolism and transport; Visual phototransduction
GO function: retinal binding (IEA); retinoid binding (TAS); retinol binding (IEA); transporter activity (IEA)
GO process: epidermis development (TAS); phototransduction, visible light (TAS); retinoid metabolic process (TAS); vitamin A metabolic process (TAS)
GO component: cytosol (TAS)
Domains: Calycin; Calycin-like; Cytosolic fatty-acid binding; Lipocalin/cytosolic fatty-acid binding domain